SCJ1 (SGD:S000004827)
Organism: Saccharomyces cerevisiae S288C
Type: Gene Ontology causal activity model

Annotated activities:
- SCJ1 acts in response to unfolded protein [PMID 9817751]
- SCJ1 acts in protein folding in endoplasmic reticulum [PMID 9817751]
- SCJ1 acts in ERAD pathway [PMID 11381090]
- SCJ1 has protein-folding chaperone binding [PMID 9817751]
- SCJ1 has zinc ion binding [PMID 30358795]
Other statements:
- SCJ1 (located in endoplasmic reticulum lumen) [PMID 7744969]
- SCJ1 (located in endoplasmic reticulum) [PMID 26928762]